Reaction: cis-37-C60oyl-ACP (MNXM11002) + S-adenosyl-L-methionine (MNXM1363767) = S-adenosyl-L-homocysteine (MNXM1102167) + trans-cyclopropane-methoxy-meroacid-1-ACP (MNXM13101)
Not balanced or not checked.
Compounds:
- cis-37-C60oyl-ACP (MNXM11002; seedM:cpd16930)
- S-adenosyl-L-methionine (MNXM1363767; chebi:59789), C15H23N6O5S, charge 1, SMILES C[S+](CC[C@H]([NH3+])C(=O)[O-])C[C@H]1O[C@@H](N2C=NC3=C2N=CN=C3N)[C@H](O)[C@@H]1O
- S-adenosyl-L-homocysteine (MNXM1102167; chebi:57856), C14H20N6O5S, charge 0, SMILES NC1=NC=NC2=C1N=CN2[C@@H]1O[C@H](CSCC[C@H]([NH3+])C(=O)[O-])[C@@H](O)[C@H]1O
- trans-cyclopropane-methoxy-meroacid-1-ACP (MNXM13101; seedM:cpd16999)

The same reaction in each source database:
- ModelSEED: S-Adenosyl-L-methionine + cis-37-C60oyl-ACP = S-Adenosyl-homocysteine + H+ + trans-cyclopropane-methoxy-meroacid-1-ACP

Names: Cyclopropylation-2-for-methoxy-meroacid-1; CY2MMER1

Source identifiers: ModelSEED rxn13446
MetaNetX MNXR137490
